Smoc2 (MGI:MGI:1929881)
GO-CAM causal activity model. Organism: Mus musculus.

Annotated activities:
- Smoc2 has glycosaminoglycan binding [direct assay: PMID 18757743]
- Smoc2 has heparin binding [direct assay: PMID 18757743]
- Smoc2 acts causally upstream of or within extracellular matrix organization [direct assay: PMID 18757743]
- Smoc2 acts causally upstream of or within positive regulation of cell-substrate adhesion [direct assay: PMID 18757743]
Other statements:
- Smoc2 (located in basement membrane) [direct assay: PMID 18757743]
- Smoc2 (located in extracellular matrix) [direct assay: PMID 18757743]
- Smoc2 (located in interstitial matrix (part of cartilage)) [direct assay: PMID 18757743]